Multi-Metaomics Unveils the Development Process of Microbial Communities During the Fermentation of Baobaoqu
Multi-Metaomics Unveils the Development Process of Microbial Communities During the Fermentation of Baobaoqu. Qingchun Luo, et al. Foods. 2025 Nov;14(21). PMC12610498, F5

The reconstructed microbial metabolic networks related to the metabolism of carbohydrates and amino acids as well as the key enzymes and detected metabolites correlated with the pathways during fermentation based on KEGG and CAZy database in the Baobaoqu fermentation process
